Automatic matches of the figure's words to Homo sapiens gene names (unchecked): PIP5K1A, CTNNB1, CDH1

Caption: A proposed model for the signaling pathway of Cao-induced keratinocyte differentiation. In high Cao conditions, PIP5K1α and PI3K are recruited to a p120-catenin dependent E-cadherin complex by β-catenin in the plasma membrane in which they increase the synthesis of PI(4,5)P2 and PIP(3,4,5)P3, respectively. PLC-γ1 then is recruited to the plasma membrane and activated by PI(3,4,5)P3, producing more IP3 that in turn increases Cai concentration to stimulate keratinocyte differentiation.
Paper: Phosphatidylinositol-4-phosphate 5-kinase 1α Mediates Extracellular Calcium-induced Keratinocyte Differentiation. Zhongjian Xie, et al. Mol Biol Cell. 2009 Mar 15;20(6):1695-1704. PMC2655244, Figure 8
Pathway figure: Proposed model for the signaling pathway of Cao-induced keratinocyte differentiation
